# malonyl-CoA:4'''-demalonylsalvianin 4'''-O-malonyltransferase
KEGG reaction R06800

Equation
4'''-Demalonylsalvianin + Malonyl-CoA <=> Salvianin + CoA

Compounds
CoA (C00010, C21H36N7O16P3S)
Malonyl-CoA (C00083, C24H38N7O19P3S)
4'''-Demalonylsalvianin (C12641, C39H39O21)
Salvianin (C12647, C42H41O24)

Substrate-product pairs
CoA / Malonyl-CoA (RC00004)
4'''-Demalonylsalvianin / Salvianin (RC00055)

Pathways
Anthocyanin biosynthesis (map00942)
Biosynthesis of secondary metabolites (map01110)

Enzymes
pelargonidin 3-O-(6-caffeoylglucoside) 5-O-(6-O-malonylglucoside) 4'''-malonyltransferase (EC 2.3.1.214)

Orthologs
anthocyanin 5-O-glucoside-4'''-O-malonyltransferase (5MaT2, K12935)

Cross-references
RHEA: 35518
